Trk receptor signaling mediated by the MAPK pathway
Signed pathway graph from NCI-PID. Organism: Homo sapiens.
Genes (23): BRAF, CDK5, CDK5R1, CREB1, EGR1, EHD4, ELK1, FOS, MAP2K1, MAP2K5, MAP3K2, MAPK14, MAPK7, MAPKAPK2, MEF2C, NTF3, RAF1, RIT1, RPS6KA1, RPS6KA5, RUSC1, SRF, TRPV1

- RAS family/GTP activates or gives rise to (+) BRAF; RAF1
- RAF1 activates or gives rise to (+) MAP2K1
- Rap1/GTP activates or gives rise to (+) BRAF; MAP3K2
- MAP3K2 activates or gives rise to (+) MAP2K5
- MAP2K5 activates or gives rise to (+) ERK5
- EHD4 promotes (+) retrograde axon cargo transport (process)
- ERK1-2 activates or gives rise to (+) ERK1-2-active
- MKK3-MKK6 activates or gives rise to (+) MKK3-MKK6-active
- PKC delta activates or gives rise to (+) MAP2K1
- RIN/GTP activates or gives rise to (+) BRAF
- RIT1/GTP activates or gives rise to (+) BRAF
- BRAF activates or gives rise to (+) MKK3-MKK6-active; MAP2K1
- MAP2K1 activates or gives rise to (+) ERK1-2-active; RUSC1; MAPK14
- RUSC1 promotes (+) neuron projection morphogenesis (process)
- ERK1-2-active activates or gives rise to (+) RPS6KA5; RPS6KA1; ELK1; sELK1
- ERK1-2-active activates transcription of (+) EGR1
- ERK1-2-active promotes (+) neuron projection morphogenesis (process)
- sELK1 promotes (+) neuron projection morphogenesis (process)
- ELK1 activates transcription of (+) FOS
- ELK1/sELK1 is a complex of sELK1, ELK1
- EGR1 activates transcription of (+) CDK5R1
- CDK5R1/CDK5 is a complex of CDK5, CDK5R1
- CDK5R1/CDK5 promotes (+) neuron projection morphogenesis (process)
- MKK3-MKK6-active activates or gives rise to (+) MAPK14
- MAPK14 activates or gives rise to (+) MAPKAPK2; RPS6KA5
- MAPK14 activates transcription of (+) TRPV1
- RPS6KA5 activates or gives rise to (+) CREB1
- MAPKAPK2 activates or gives rise to (+) CREB1
- SRF activates transcription of (+) FOS
- neuron fate commitment promotes (+) neuron apoptosis (process)
- receptor internalization promotes (+) retrograde axon cargo transport (process)
- retrograde axon cargo transport activates or gives rise to (+) ERK5
- ERK5 activates or gives rise to (+) RPS6KA1; ERK5; MEF2C
- MEF2C activates transcription of (+) NTF3
- MEF2C suppresses (-) neuron apoptosis (process)
- RPS6KA1 activates or gives rise to (+) CREB1
- CREB1 activates transcription of (+) NTF3
- CREB1 suppresses (-) neuron apoptosis (process)